Pathway figure: Summary of the roles of alpha-synuclein and other PD-associated proteins in the secretory pathway and the resulting stress responses
Paper: Alpha-synuclein Toxicity in the Early Secretory Pathway: How It Drives Neurodegeneration in Parkinsons Disease. Ting Wang, et al. Front Neurosci. 2015;9:433. PMC4641903, Figure 2
Automatic matches of the figure's words to Homo sapiens gene names (unchecked): RAB1A, RAB1B, RAB3A, LRRK2, ATF6, XBP1, BAG5, GAK, ARF4, CDK5, RAB11A, PINK1
